A KEGG ortholog group

Functional classification
* KEGG Orthology (KO) > Brite Hierarchies > Protein families: genetic information processing > Translation factors
* Translation factors > Prokaryotic type > Elongation factors

The ortholog described above: L-lysine 2,3-aminomutase
KEGG ortholog K19810
Symbol: epmB
EC: 5.4.3.-

Genes in model organisms
* Escherichia coli K-12 MG1655: epmB

Cross-references
* COG: COG1509

References
* Behshad E et al. Enantiomeric free radicals and enzymatic control of stereochemistry in a radical mechanism: the case of lysine 2,3-aminomutases. Biochemistry 45:12639-46 (2006) PMID:17042480
